The overall chemical synthesis pathway of nerolidol to fulfill the demand of nerolidol in the industrial sector
Nerolidol: A Sesquiterpene Alcohol with Multi-Faceted Pharmacological and Biological Activities. Weng-Keong Chan, et al. Molecules. 2016 May;21(5):529. PMC6272852, S1
